Type-1-transmemberane-domains (cpd28287) in ModelSEED biochemistry

Synonyms: type-1 transmembrane proteins

MetaCyc Type-1-transmemberane-domains

Consumed in:
- Type-1-transmemberane-domains <=> Cleaved-type-1-transmembrane-domains (rxn18081, EC 3.4.21.105)
- H2O + Type-1-transmemberane-domains <=> Cleaved-type-1-transmembrane-domains (rxn47253, EC 3.4.21.105)